DNMT3L (DNA methyltransferase 3 like)
Homo sapiens, CollecTRI2

Regulator class: DNA-binding transcription factor
Content: signed links from curated resources and from text mining of abstracts (ExTRI2); counts in brackets are statements of an increase or a decrease

Activated targets (14):
- ASCL1 (achaete-scute family bHLH transcription factor 1): ExTRI2; PMID 33636226
- CDKN1A (cyclin dependent kinase inhibitor 1A): ExTRI2; PMID 33636226
- DLG4 (discs large MAGUK scaffold protein 4): ExTRI2; PMID 26911678
- DNMT1 (DNA methyltransferase 1): ExTRI2; PMID 15105426
- DNMT3A (DNA methyltransferase 3 alpha): ExTRI2 (11 up, 0 down); PMID 12481029, 20018712, 20630873, 30321403, 15105426, 15671018, 16570849, 19625766 and 3 more
- DNMT3B (DNA methyltransferase 3 beta): ExTRI2 (7 up, 1 down); PMID 20018712, 15105426, 17445268, 16570849, 15671018, 19625766, 16543361, 21545095
- HES3 (hes family bHLH transcription factor 3): ExTRI2; PMID 33636226
- NEUROD2 (neuronal differentiation 2): ExTRI2; PMID 33636226
- NEUROG2 (neurogenin 2): ExTRI2; PMID 33636226
- POU5F1 (POU class 5 homeobox 1): ExTRI2; PMID 26159833
- RHOXF1 (Rhox homeobox family member 1): ExTRI2; PMID 24074865
- SLC6A3 (solute carrier family 6 member 3): ExTRI2; PMID 32878077
- STAT1 (signal transducer and activator of transcription 1): ExTRI2; PMID 33636226
- TP53 (tumor protein p53): ExTRI2; PMID 26911678

Repressed targets (7):
- TDG (thymine DNA glycosylase): ExTRI2, TRRUST (0 up, 3 down); PMID 20428781
- GRB10 (growth factor receptor bound protein 10): ExTRI2; PMID 17967881
- DDC (dopa decarboxylase): ExTRI2; PMID 17967881
- ERBB2 (erb-b2 receptor tyrosine kinase 2): ExTRI2; PMID 31053162
- MAGT1 (magnesium transporter 1): ExTRI2; PMID 16211598
- VEGFA (vascular endothelial growth factor A): ExTRI2; PMID 23220192
- CDK2 (cyclin dependent kinase 2): ExTRI2; PMID 24850856

Targets with no sign in the literature, given a positive sign by the database's default rules (15):
- SNRPN (small nuclear ribonucleoprotein polypeptide N): ExTRI2; PMID 24599402, 17445268
- NANOG (Nanog homeobox): ExTRI2; PMID 34174172
- TFRC (transferrin receptor): ExTRI2; PMID 27899645
- GNAS (GNAS complex locus): ExTRI2; PMID 15811946
- PEG3 (paternally expressed 3): ExTRI2; PMID 17445268
- EPCAM (epithelial cell adhesion molecule): ExTRI2; PMID 27899645
- IGF2R (insulin like growth factor 2 receptor): ExTRI2; PMID 24599402, 17445268
- H19 (H19 imprinted maternally expressed transcript): ExTRI2; PMID 16211598
- MEST (mesoderm specific transcript): ExTRI2; PMID 24599402
- NOTCH3 (notch receptor 3): ExTRI2; PMID 31770532
- SOX11 (SRY-box transcription factor 11): ExTRI2; PMID 32935389
- PLAGL1 (PLAG1 like zinc finger 1): ExTRI2; PMID 24599402
- TRAF1 (TNF receptor associated factor 1): ExTRI2; PMID 24952347
- TNFRSF12A (TNF receptor superfamily member 12A): ExTRI2; PMID 31998364
- CXCR4 (C-X-C motif chemokine receptor 4): ExTRI2; PMID 27899645
